Pathway figure: Once and only once: mechanisms of centriole duplication and their deregulation in disease
Paper: Once and only once: mechanisms of centriole duplication and their deregulation in disease. Erich A. Nigg, et al. Nat Rev Mol Cell Biol. ;19(5):297-312. PMC5969912, F3
Possible Homo sapiens genes, matched automatically to the figure's text: MDM2, LATS2, CASP2, RAC1, USP28
Possible Mus musculus genes, matched automatically to the figure's text: Mdm2, Lats2, Casp2, Rac1, Usp28

Caption: Pathways activated by centrosome loss (bottom) and centrosome amplification (top). Centrosome loss leads to 53BP1 and USP28-dependent stabilization of p53, which in turn promotes either cell death or cell cycle arrest,–. An increased duration of mitosis also activates p53 through the same pathway. Centrosome amplification leads to hyper-activation of Rac1 and a corresponding decline in RhoA-GTP. RhoA-GTP activates the LATS2 kinase, which stabilizes p53 through inhibition of MDM2. In addition, LATS2 phosphorylates and inactivates the transcription factor YAP to inhibit proliferation. In an alternative pathway, supernumerary centrosomes promote activation of the PIDDosome, which leads to activation of Caspase-2. Active Caspase-2 cleaves MDM2 and thereby stabilizes p53.
